Relations of Homo sapiens GCN1 in Comparative Toxicogenomics Database, through Pathway Commons
Pathway Commons computed the links between genes from records about chemicals. Many just mean that two genes share a chemical or a treatment in the cited papers.

GCN1 has its expression controlled by FGF2 [PMID 37664457]; PPARG [PMID 16197558].
GCN1 has its state changed by AQP7 [PMID 11972053, 32406909]; AQP9 [PMID 11972053, 19341753, 32406909]; AS3MT [PMID 28537708, 32406909]; CTSL [PMID 23968587, 32406909]; GSTO1 [PMID 16930657, 32406909]; OGA; PNP [PMID 12928150, 19248796, 32406909]; SLCO1B1 [PMID 16479312, 32406909].
GCN1 is affected by 17beta-estradiol [PMID 31614463]; 4,4'-sulfonyldiphenol [PMID 31945527, 34186270]; Arsenic [PMID 18414638]; Bisphenol B [PMID 34186270]; arsenite(3-) [PMID 32406909]; bisphenol A [PMID 34186270, 37567409]; bisphenol F [PMID 34186270]; chloropicrin [PMID 26352163]; ciglitazone [PMID 16197558]; cisplatin [PMID 27594783]; cobalt dichloride [PMID 19376846]; dicrotophos [PMID 28302478]; diethylstilbestrol [PMID 36621641]; enzyme inhibitor [PMID 23301498]; ivermectin [PMID 32959892]; methotrexate [PMID 24449571]; paracetamol [PMID 21420995, 33387578]; ribonucleotide; valproic acid [PMID 25979313].
GCN1 is in a complex with G3BP1.